microRNA: mmu-miR-669f-5p
Species: Mus musculus
Database: miRTarBase
Content: experimentally tested microRNA to target interactions; genes are those of the organism named

Weak evidence from HITS-CLIP, PMID 23142080 (3):
Trip12 Cd8b1 Xk

Weak evidence from HITS-CLIP, PMID 23597149 (4):
- Proser3 (proline and serine rich 3)
- Trpc7 (transient receptor potential cation channel, subfamily C, member 7)
- Zscan29 (zinc finger SCAN domains 29)
- Slc8a1 (solute carrier family 8 (sodium/calcium exchanger), member 1)

Weak evidence from HITS-CLIP, PMID 25083871 (4):
- Btaf1 (B-TFIID TATA-box binding protein associated factor 1)
- Ehhadh (enoyl-Coenzyme A, hydratase/3-hydroxyacyl Coenzyme A dehydrogenase)
- Lrtm1 (leucine-rich repeats and transmembrane domains 1)
- Slc31a2 (solute carrier family 31, member 2)
